Organism: Escherichia coli (strain SE11)

Sub-pathway: D-xylulose 5-phosphate from L-arabinose (bacterial route)
Step 1 of 3: L-arabinose isomerase, gene araA (ECSE_0062), UniProt B6HZ42, EC 5.3.1.4
  beta-L-arabinopyranose = L-ribulose [RHEA:14821]
  Cofactors: Mn(2+)
  Evidence for the pathway: by sequence model
Step 2 of 3: Ribulokinase, gene araB (ECSE_0063), UniProt B6HZ43, EC 2.7.1.16
  D-ribulose + ATP = D-ribulose 5-phosphate + ADP + H(+) [RHEA:17601]
  L-ribulose + ATP = L-ribulose 5-phosphate + ADP + H(+) [RHEA:22072]
  Evidence for the pathway: by sequence model

Pathway: L-arabinose degradation via L-ribulose (carbohydrate degradation) in Escherichia coli (strain SE11).
